HPGD (Homo sapiens): relations recorded in Comparative Toxicogenomics Database
Pathway Commons computed the links between genes from records about chemicals. Many just mean that two genes share a chemical or a treatment in the cited papers.

HPGD catalyses a step that precedes the step catalysed by ABCC4 [PMID 19584167, 22155354, 27659809]; APP [PMID 19584167, 28721267]; CGA [PMID 19584167, 21251947, 25016925]; CYP4A11 [PMID 19584167, 23747687]; EGFR [PMID 16213893, 19584167]; F2 [PMID 19584167, 26385185]; IL1B [PMID 11882577, 12681956, 15180920, 17605605, 19584167, 21878375 and 2 more]; IL4 [PMID 19584167, 19767084, 23688403]; PLA2G4A [PMID 19584167, 20850495]; PTGS2 [PMID 18187276, 19584167, 20850495, 21913898]; TNF [PMID 16784723, 17192516, 18549505, 19584167, 21334316, 32613688].
HPGD changes the state of ATF1 [PMID 12164941, 19584167]; ATF3 [PMID 19584167, 30409902]; BAX [PMID 19584167]; CASP3 [PMID 19584167, 25094029]; CASP9 [PMID 19584167, 25094029]; CCL2 [PMID 19584167, 21913898]; CCL3 [PMID 19584167, 21913898]; CCL4 [PMID 19584167, 21913898]; CREB1 [PMID 12164941, 19584167]; CXCL10 [PMID 19584167, 21913898]; CXCL8 [PMID 17709599, 18832182, 19584167, 21533553, 23526216]; CYP19A1 [PMID 19001523, 19584167, 20351196, 30409902]; DDIT3 [PMID 17709599, 19584167]; EP300 [PMID 19584167, 30409902]; ESRRA [PMID 19584167, 20351196]; HIF1A [PMID 19584167, 30409902]; IL12A [PMID 11369638, 19584167]; IL12B [PMID 11369638, 19584167]; IL13 [PMID 15788148, 19584167]; IL4 [PMID 15788148, 19584167]; IL5 [PMID 15788148, 19584167]; IL6 [PMID 15379866, 19584167, 20388727, 21533553, 21803157]; MMP9 [PMID 19584167, 19880272]; NR2F2 [PMID 19001523, 19584167]; NR5A1 [PMID 19001523, 19584167].
HPGD changes the state of PARP1 [PMID 19289254, 19584167]; PTGDR [PMID 9579725, 19584167, 27636113]; PTGER1 [PMID 19584167, 20335389]; PTGER2 [PMID 19584167, 27636113, 30102254]; PTGER3 [PMID 17242161, 19584167, 30102254]; PTGS2 [PMID 12164941, 19584167]; PTK2 [PMID 12837940, 16396944, 19584167]; SIRT1 [PMID 19584167, 30409902]; STAR [PMID 19001523, 19584167]; TNF [PMID 15379866, 19584167, 20388727, 21803157, 21913898, 25866079]; TP53 [PMID 18446786, 19584167]; VEGFA [PMID 18832182, 19584167]; WT1 [PMID 19001523, 19584167].
HPGD controls consumption of docosahexaenoic acid [PMID 25586183]; prostaglandin E2 [PMID 3954355, 16828555, 18500342, 20448048, 25586183].
HPGD controls expression of ACTA2 [PMID 35817254]; CDH1 [PMID 35817254]; FN1 [PMID 35817254].
HPGD controls production of prostaglandin E2 [PMID 19584167].
HPGD has its expression controlled by NOG [PMID 27188386]; TGFB1 [PMID 30165855].
HPGD has its state changed by ACE [PMID 14738173, 25526675]; ADRB2 [PMID 17369603, 25526675]; ANXA1 [PMID 21777521, 25526675]; CAT [PMID 10899936, 25526675]; CYP3A4 [PMID 24246759, 25526675]; DUSP1 [PMID 21911040, 25526675]; EGF [PMID 17805209, 25526675]; FGF20 [PMID 12360478, 25526675]; GSTM2 [PMID 10905636, 25526675]; GSTM3 [PMID 10905636, 25526675]; GSTP1 [PMID 24246759, 25526675]; HIF1A [PMID 20042640, 25526675]; HMOX1 [PMID 19428335, 22155307, 25526675]; IL10 [PMID 7582491, 12548226, 25526675]; IL1A [PMID 8218930, 15167967, 21513769, 25526675]; IL1B [PMID 1515551, 7582491, 9266823, 11229466, 11854442, 12512699 and 25 more]; MMP9 [PMID 19501039]; NOS2 [PMID 21147091, 25526675]; PDGFA [PMID 19201774, 25526675]; PLD1 [PMID 17640750, 25526675]; PLD2 [PMID 17640750, 25526675]; PTGES [PMID 17369862, 19428335, 20042640, 25526675]; PTGES2 [PMID 25526675]; PTGS1 [PMID 10231640, 10718109, 14508638, 16894348, 17084486, 19751497 and 1 more]; PTGS2 [PMID 7575673, 8621535, 8662662, 9266823, 9705326, 10231640 and 54 more].
HPGD has its state changed by SIRT1 [PMID 20844277, 23257246, 25526675]; SLC22A11 [PMID 12388633, 25526675]; SLC22A6 [PMID 12388633, 25526675]; SLC22A9 [PMID 12388633, 25526675]; SOD2 [PMID 14514642, 25526675]; TNF [PMID 1515551, 1993070, 9576062, 12743569, 15489888, 16492401 and 9 more]; VEGFA [PMID 21681689, 25526675].
HPGD is affected by 16,16-dimethylprostaglandin E2 [PMID 14736730]; 17beta-estradiol [PMID 19619570, 20106945, 21185374, 23664861, 30165855, 31614463 and 2 more]; 2,3,7,8-tetrachlorodibenzodioxine [PMID 19619570]; 2,4,6-tribromophenol [PMID 31675489]; 2,4-dibromophenyl 2,4,6-tribromophenyl ether [PMID 31675489]; 2-(2-amino-3-methoxyphenyl)chromen-4-one [PMID 19501039]; 3,3',5,5'-tetrabromobisphenol A [PMID 31675489]; 3,4-dichloroaniline [PMID 24172598]; 5-azacytidine [PMID 19584167]; Arsenic [PMID 32525701]; Arsenic Trioxide [PMID 19128835, 20458559]; Copper [PMID 20971185]; Lactic Acid [PMID 30851411]; N(alpha)-methyl-L-tryptophan [PMID 31054353]; Niflumic acid; Rosiglitazone; U0126 [PMID 19501039]; aflatoxin B1 [PMID 20106945, 22100608, 26968497, 27153756]; all-trans-retinoic acid [PMID 15498508, 21934132, 23830798]; aristolochic acid A [PMID 33212167]; belinostat [PMID 26272509]; benzo[a]pyrene [PMID 20064835, 27901495, 32234424]; benzo[a]pyrene diol epoxide I [PMID 20018196]; beta-naphthoflavone [PMID 32858204]; betamethasone [PMID 15680906].
HPGD is affected by bis(2-ethylhexyl) phthalate [PMID 31163220]; bisphenol A [PMID 31675489]; cadmium atom [PMID 35301059]; calcitriol [PMID 21592394]; celecoxib; cisplatin [PMID 27392435]; cobalt dichloride [PMID 19376846]; cyclosporin A [PMID 19770486, 20106945, 27989131]; decabromodiphenyl ether [PMID 31675489]; dexamethasone [PMID 15680906]; diclofenac [PMID 19501039]; dioxygen [PMID 20042640]; diuron [PMID 24172598]; dorsomorphin [PMID 27188386]; entinostat [PMID 26272509, 27188386]; fenoprofen; flurbiprofen [PMID 19501039]; geldanamycin [PMID 15680906]; ibuprofen [PMID 17070997, 19501039]; indometacin [PMID 11237475, 11352223, 14736730, 19501039]; isoflavones [PMID 16365062]; ketoprofen; lead(0) [PMID 19921347]; mefenamic acid [PMID 19501039]; mercury dibromide [PMID 26272509, 27188386].
HPGD is affected by methotrexate [PMID 17400583, 24449571]; mifepristone [PMID 15680906, 17584828, 25972201]; nickel sulfate [PMID 18651567]; oxidopamine [PMID 31247335]; p-chloromercuribenzoic acid [PMID 26272509]; panobinostat [PMID 27188386]; paracetamol [PMID 11264010, 29067470, 33387578]; perfluorononanoic acid [PMID 32588087]; perfluorooctane-1-sulfonic acid [PMID 27153767, 32588087]; phorbol 13-acetate 12-myristate [PMID 11237475, 15680906]; pioglitazone; prednisolone [PMID 15680906]; prostaglandin E2; raloxifene hydrochloride [PMID 21185374]; rofecoxib [PMID 17070997]; silicon dioxide [PMID 19073995, 22431001, 23221170, 25351596]; sodium arsenite [PMID 29301061]; sulforaphane [PMID 31838189]; sulindac sulfone [PMID 19501039]; tamibarotene [PMID 15498508]; testosterone [PMID 21592394]; testosterone undecanoate [PMID 19074003]; triamcinolone [PMID 15680906]; trichostatin A [PMID 19584167]; valproic acid [PMID 23179753, 24383497, 24935251, 25192806, 25979313, 26272509 and 2 more].
HPGD is affected by zoledronic acid [PMID 24714768].